SLC4A7 (Homo sapiens): relations recorded in Recon X
These relations were computed from reaction records, so a cited paper may support only one of the underlying steps.

SLC4A7 catalyses a step that follows the step catalysed by ATP1A1 [PMID 8833915, 9159180, 10456317, 10993873, 11875267, 14722772]; ATP1A2 [PMID 8833915, 9159180, 10456317, 10993873, 11875267, 14722772]; ATP1A3 [PMID 8833915, 9159180, 10456317, 10993873, 11875267, 14722772]; ATP1A4 [PMID 8833915, 9159180, 10456317, 10993873, 11875267, 14722772]; ATP1B1 [PMID 8833915, 9159180, 10456317, 10993873, 11875267, 14722772]; ATP1B2 [PMID 8833915, 9159180, 10456317, 10993873, 11875267, 14722772]; ATP1B3 [PMID 8833915, 9159180, 10456317, 10993873, 11875267, 14722772]; ATP1B4 [PMID 8833915, 9159180, 10456317, 10993873, 11875267, 14722772]; CA1 [PMID 7574487, 10993873, 11101628, 11172051, 11676494, 11875267 and 2 more]; CA12 [PMID 7574487, 10993873, 11101628, 11172051, 11676494, 11875267 and 2 more]; CA13 [PMID 7574487, 10993873, 11101628, 11172051, 11676494, 11875267 and 2 more]; CA2 [PMID 7574487, 10993873, 11101628, 11172051, 11676494, 11875267 and 2 more]; CA3 [PMID 7574487, 10993873, 11101628, 11172051, 11676494, 11875267 and 2 more]; CA4 [PMID 7574487, 10993873, 11101628, 11172051, 11676494, 11875267 and 2 more]; CA7 [PMID 7574487, 10993873, 11101628, 11172051, 11676494, 11875267 and 2 more]; CA9 [PMID 7574487, 10993873, 11101628, 11172051, 11676494, 11875267 and 2 more]; CLTRN [PMID 10993873, 11875267, 14722772, 15632147, 18195088, 18400692 and 2 more]; RRM1 [PMID 1324004, 2206910, 10993873, 11875267, 12719981, 14722772 and 4 more]; RRM2 [PMID 1324004, 2206910, 10993873, 11875267, 12719981, 14722772 and 4 more]; RRM2B [PMID 1324004, 2206910, 10993873, 11875267, 12719981, 14722772 and 4 more]; SLC10A2 [PMID 6469982, 7592981, 8132774, 9109432, 9235899, 9651366 and 15 more]; SLC11A2 [PMID 10993873, 11076394, 11076396, 11875267, 14579113, 14722772]; SLC12A1 [PMID 7629105, 8640224, 9235899, 9651366, 10347222, 10362779 and 11 more]; SLC12A3 [PMID 8528245, 8670281, 8812482, 9235899, 9651366, 10347222 and 10 more]; SLC13A1 [PMID 9235899, 9651366, 10347222, 10362779, 10535998, 10545938 and 10 more].
SLC4A7 catalyses a step that follows the step catalysed by SLC13A2 [PMID 8946005, 8967342, 9235899, 9651366, 10347222, 10362779 and 10 more]; SLC13A3 [PMID 9235899, 9651366, 10099705, 10347222, 10362779, 10545938 and 11 more]; SLC13A4 [PMID 9235899, 9651366, 10347222, 10362779, 10535998, 10545938 and 9 more]; SLC13A5 [PMID 8946005, 8967342, 9235899, 9651366, 10347222, 10362779 and 10 more]; SLC17A1 [PMID 2078500, 8288239, 8302848, 8327470, 8815811, 9235899 and 22 more]; SLC17A2 [PMID 8815811, 10993873, 11875267, 12750889, 12759754, 12811560 and 1 more]; SLC17A3 [PMID 8815811, 10993873, 11875267, 12750889, 12759754, 12811560 and 1 more]; SLC17A4 [PMID 8815811, 10993873, 11875267, 12750889, 12759754, 12811560 and 1 more]; SLC1A1 [PMID 7521911, 7791878, 7859077, 9108121, 9235899, 9651366 and 14 more]; SLC1A2 [PMID 7521911, 7791878, 7859077, 9108121, 9235899, 9651366 and 14 more]; SLC1A4 [PMID 10993873, 11824937, 11875267, 14502423, 14530974, 14722772]; SLC1A5 [PMID 10993873, 11875267, 14530974, 14722772]; SLC1A6 [PMID 7521911, 7791878, 7859077, 9108121, 9235899, 9651366 and 14 more]; SLC1A7 [PMID 7521911, 7791878, 7859077, 9108121, 9235899, 9651366 and 14 more]; SLC20A1 [PMID 2078500, 8288239, 8302848, 8327470, 8815811, 9235899 and 22 more]; SLC22A5 [PMID 9235899, 9651366, 9685390, 9706223, 10072434, 10347222 and 22 more]; SLC23A1 [PMID 9235899, 9651366, 10347222, 10362779, 10471399, 10545938 and 14 more]; SLC24A2 [PMID 9235899, 9478004, 9651366, 9856482, 10347222, 10362779 and 15 more]; SLC24A3 [PMID 9235899, 9478004, 9651366, 9856482, 10347222, 10362779 and 15 more]; SLC25A20 [PMID 10823827, 10993873, 11875267, 14722772]; SLC26A1 [PMID 10993873, 11875267, 12759755, 14722772]; SLC26A11 [PMID 10993873, 11875267, 12759755, 14722772]; SLC26A2 [PMID 10993873, 11875267, 12759755, 14722772]; SLC26A3 [PMID 10993873, 11875267, 12759755, 14722772]; SLC26A7 [PMID 10993873, 11875267, 12759755, 14722772].
SLC4A7 catalyses a step that follows the step catalysed by SLC26A9 [PMID 10993873, 11875267, 12759755, 14722772]; SLC27A2 [PMID 10479480, 10993873, 11875267, 12856180, 14722772, 15522816]; SLC27A3 [PMID 9878842, 10993873, 11875267, 12856180, 14722772, 15522816]; SLC27A4 [PMID 9878842, 10993873, 11875267, 12856180, 14722772, 15522816]; SLC27A5 [PMID 10479480, 10993873, 11875267, 12856180, 14722772, 15522816]; SLC28A2 [PMID 9235899, 9435697, 9647364, 9651366, 10347222, 10362779 and 17 more]; SLC28A3 [PMID 9235899, 9647364, 9651366, 10347222, 10362779, 10545938 and 16 more]; SLC34A2 [PMID 2078500, 8288239, 8302848, 8327470, 8815811, 9235899 and 22 more]; SLC34A3 [PMID 2078500, 8288239, 8302848, 8327470, 8815811, 9235899 and 22 more]; SLC38A1 [PMID 1348489, 1376926, 7534987, 8954799, 9235899, 9651366 and 21 more]; SLC38A2 [PMID 1348489, 7534987, 8954799, 9235899, 9651366, 10347222 and 21 more]; SLC38A3 [PMID 9235899, 9651366, 10347222, 10362779, 10545938, 10823827 and 10 more]; SLC38A4 [PMID 1348489, 1376926, 7534987, 8954799, 10391915, 10747860 and 12 more]; SLC38A5 [PMID 9235899, 9651366, 10347222, 10362779, 10545938, 10823827 and 10 more]; SLC3A1 [PMID 10993873, 11875267, 14722772, 14770310]; SLC3A2 [PMID 1348489, 1376926, 7534987, 8954799, 9235899, 9651366 and 23 more]; SLC4A1 [PMID 10993873, 11302728, 11875267, 12027221, 14722772]; SLC4A10 [PMID 9235899, 9651366, 10347222, 10362779, 10545938, 10978526 and 7 more]; SLC4A2 [PMID 10993873, 11302728, 11875267, 12027221, 14722772]; SLC4A8 [PMID 9235899, 9651366, 10347222, 10362779, 10545938, 10978526 and 7 more]; SLC4A9 [PMID 10993873, 11302728, 11875267, 12027221, 14722772]; SLC5A1 [PMID 1372904, 1415574, 2490366, 7537337, 7789985, 8063771 and 31 more]; SLC5A10 [PMID 1372904, 1415574, 7537337, 7789985, 8282810, 9235899 and 16 more]; SLC5A11 [PMID 1372904, 7537337, 7789985, 8626564, 9235899, 9651366 and 15 more]; SLC5A12 [PMID 1372904, 1415574, 7537337, 7789985, 8282810, 9235899 and 16 more].
SLC4A7 catalyses a step that follows the step catalysed by SLC5A2 [PMID 1372904, 1415574, 7537337, 7789985, 8282810, 9235899 and 20 more]; SLC5A3 [PMID 1372904, 1415574, 2490366, 7537337, 7789985, 8063771 and 26 more]; SLC5A5 [PMID 1372904, 2490366, 7537337, 7789985, 8063771, 8559252 and 21 more]; SLC5A7 [PMID 9235899, 9651366, 10347222, 10362779, 10545938, 10978526 and 9 more]; SLC5A9 [PMID 1372904, 1415574, 7537337, 7789985, 8282810, 9235899 and 20 more]; SLC6A1 [PMID 2387399, 7874447, 9235899, 9651366, 10347222, 10362779 and 11 more]; SLC6A11 [PMID 2387399, 7874447, 7945388, 9235899, 9651366, 10347222 and 13 more]; SLC6A12 [PMID 7589472, 7945388, 9235899, 9651366, 10347222, 10358010 and 11 more]; SLC6A13 [PMID 2387399, 7874447, 9235899, 9651366, 10347222, 10362779 and 11 more]; SLC6A14 [PMID 1348489, 1376926, 7534987, 8954799, 9235899, 9651366 and 26 more]; SLC6A2 [PMID 2008212, 9235899, 9651366, 10347222, 10362779, 10545938 and 9 more]; SLC6A20 [PMID 9235899, 9651366, 10347222, 10362779, 10545938, 10978526 and 11 more]; SLC6A3 [PMID 9235899, 9651366, 10347222, 10362779, 10545938, 10889531 and 8 more]; SLC6A4 [PMID 7681602, 9235899, 9651366, 10347222, 10362779, 10545938 and 10 more]; SLC6A5 [PMID 8183239, 9235899, 9651366, 9845349, 10347222, 10362779 and 10 more]; SLC6A6 [PMID 1324004, 2206910, 8010975, 9235899, 9651366, 10347222 and 14 more]; SLC6A7 [PMID 7651355, 7945388, 9235899, 9651366, 10347222, 10362779 and 10 more]; SLC6A8 [PMID 7945388, 9235899, 9651366, 10347222, 10362779, 10545938 and 9 more]; SLC7A1 [PMID 1348489, 1376926, 7534987, 8954799, 10391915, 10747860 and 12 more]; SLC7A2 [PMID 1348489, 1376926, 7534987, 8954799, 10391915, 10747860 and 12 more]; SLC7A3 [PMID 1348489, 1376926, 7534987, 8954799, 10391915, 10747860 and 12 more]; SLC7A5 [PMID 10993873, 11875267, 14722772, 14770309, 14770310]; SLC7A6 [PMID 9235899, 9651366, 9878049, 10347222, 10362779, 10545938 and 12 more]; SLC7A7 [PMID 9235899, 9651366, 9878049, 10347222, 10362779, 10545938 and 11 more]; SLC7A9 [PMID 10993873, 11076394, 11076396, 11875267, 12811560, 14579113 and 1 more].
SLC4A7 catalyses a step that follows the step catalysed by SLC8A2 [PMID 1374913, 2484986, 8021246, 9235899, 9651366, 10347222 and 12 more]; SLC9A1 [PMID 2536298, 2581505, 7631746, 7759094, 8199403, 8595899 and 16 more]; SLC9A2 [PMID 2536298, 2581505, 7631746, 7759094, 8199403, 8595899 and 16 more]; SLC9A3 [PMID 2536298, 2581505, 7631746, 7759094, 8199403, 8595899 and 16 more]; SLC9A4 [PMID 2536298, 2581505, 7631746, 7759094, 8199403, 8595899 and 16 more]; SLC9A7 [PMID 10993873, 11279194, 11875267, 14722772, 15522866]; SLC9A8 [PMID 10993873, 11279194, 11875267, 14722772, 15522866]; SLCO1A2 [PMID 8787677, 9007731, 9334206, 10993873, 11875267, 12507753 and 1 more]; SLCO1B1 [PMID 9007731, 9334206, 10358072, 10993873, 11875267, 12507753 and 1 more]; SLCO1C1 [PMID 9007731, 9334206, 10993873, 11875267, 12507753, 14722772]; SLCO2A1 [PMID 8787677, 9334206, 10993873, 11875267, 12507753, 14722772]; SLCO2B1 [PMID 9007731, 9334206, 10993873, 11875267, 12507753, 14722772]; SLCO3A1 [PMID 8787677, 9007731, 9334206, 10993873, 11875267, 12507753 and 1 more]; SLCO4A1 [PMID 8787677, 9007731, 9334206, 10993873, 11875267, 12507753 and 1 more].
SLC4A7 catalyses a step that precedes the step catalysed by ACACA [PMID 10993873, 11875267, 14722772]; ACACB [PMID 10993873, 11875267, 14722772]; ATP1A1 [PMID 8833915, 9159180, 10456317, 10993873, 11875267, 14722772]; ATP1A2 [PMID 8833915, 9159180, 10456317, 10993873, 11875267, 14722772]; ATP1A3 [PMID 8833915, 9159180, 10456317, 10993873, 11875267, 14722772]; ATP1A4 [PMID 8833915, 9159180, 10456317, 10993873, 11875267, 14722772]; ATP1B1 [PMID 8833915, 9159180, 10456317, 10993873, 11875267, 14722772]; ATP1B2 [PMID 8833915, 9159180, 10456317, 10993873, 11875267, 14722772]; ATP1B3 [PMID 8833915, 9159180, 10456317, 10993873, 11875267, 14722772]; ATP1B4 [PMID 8833915, 9159180, 10456317, 10993873, 11875267, 14722772]; CA1 [PMID 7574487, 10993873, 11101628, 11172051, 11676494, 11875267 and 2 more]; CA12 [PMID 1311094, 2111324, 7574487, 7625839, 9054574, 9235899 and 26 more]; CA13 [PMID 7574487, 10993873, 11101628, 11172051, 11676494, 11875267 and 2 more]; CA2 [PMID 7574487, 10993873, 11101628, 11172051, 11676494, 11875267 and 2 more]; CA3 [PMID 7574487, 10993873, 11101628, 11172051, 11676494, 11875267 and 2 more]; CA4 [PMID 1311094, 2111324, 7574487, 7625839, 9054574, 9235899 and 26 more]; CA7 [PMID 7574487, 10993873, 11101628, 11172051, 11676494, 11875267 and 2 more]; CA9 [PMID 1311094, 2111324, 7574487, 7625839, 9054574, 9235899 and 26 more]; CAD [PMID 10993873, 11875267, 14722772]; CLTRN [PMID 10993873, 11875267, 14722772, 15632147, 18195088, 18400692 and 2 more]; RRM1 [PMID 1324004, 2206910, 10993873, 11875267, 12719981, 14722772 and 4 more]; RRM2 [PMID 1324004, 2206910, 10993873, 11875267, 12719981, 14722772 and 4 more]; RRM2B [PMID 1324004, 2206910, 10993873, 11875267, 12719981, 14722772 and 4 more]; SLC10A2 [PMID 6469982, 7592981, 8132774, 9109432, 9235899, 9651366 and 15 more]; SLC11A2 [PMID 10993873, 11076394, 11076396, 11875267, 14579113, 14722772].
SLC4A7 catalyses a step that precedes the step catalysed by SLC12A1 [PMID 7629105, 8640224, 9235899, 9355073, 9585600, 9651366 and 13 more]; SLC12A3 [PMID 8528245, 8670281, 8812482, 9235899, 9651366, 10347222 and 12 more]; SLC13A1 [PMID 9235899, 9651366, 10347222, 10362779, 10535998, 10545938 and 10 more]; SLC13A2 [PMID 8946005, 8967342, 9235899, 9651366, 10347222, 10362779 and 10 more]; SLC13A3 [PMID 9235899, 9651366, 10099705, 10347222, 10362779, 10545938 and 11 more]; SLC13A4 [PMID 9235899, 9651366, 10347222, 10362779, 10535998, 10545938 and 9 more]; SLC13A5 [PMID 8946005, 8967342, 9235899, 9651366, 10347222, 10362779 and 10 more]; SLC17A1 [PMID 2078500, 8288239, 8302848, 8327470, 8815811, 9235899 and 22 more]; SLC17A2 [PMID 8815811, 10993873, 11875267, 12750889, 12759754, 12811560 and 1 more]; SLC17A3 [PMID 8815811, 10993873, 11875267, 12750889, 12759754, 12811560 and 1 more]; SLC17A4 [PMID 8815811, 10993873, 11875267, 12750889, 12759754, 12811560 and 1 more]; SLC1A1 [PMID 7521911, 7791878, 7859077, 9108121, 9235899, 9651366 and 17 more]; SLC1A2 [PMID 7521911, 7791878, 7859077, 9108121, 9235899, 9651366 and 14 more]; SLC1A4 [PMID 10993873, 11824937, 11875267, 14502423, 14530974, 14722772]; SLC1A5 [PMID 10993873, 11875267, 14530974, 14722772]; SLC1A6 [PMID 7521911, 7791878, 7859077, 9108121, 9235899, 9651366 and 14 more]; SLC1A7 [PMID 7521911, 7791878, 7859077, 9108121, 9235899, 9651366 and 14 more]; SLC20A1 [PMID 2078500, 8288239, 8302848, 8327470, 8815811, 9235899 and 22 more]; SLC22A5 [PMID 9235899, 9651366, 9685390, 9706223, 9916797, 10072434 and 27 more]; SLC23A1 [PMID 9235899, 9651366, 10347222, 10362779, 10471399, 10545938 and 14 more]; SLC24A2 [PMID 9235899, 9478004, 9651366, 9856482, 10347222, 10362779 and 15 more]; SLC24A3 [PMID 9235899, 9478004, 9651366, 9856482, 10347222, 10362779 and 15 more]; SLC25A20 [PMID 10823827, 10993873, 11875267, 14722772]; SLC26A1 [PMID 10993873, 11875267, 12759755, 14722772]; SLC26A11 [PMID 10993873, 11875267, 12759755, 14722772].
SLC4A7 catalyses a step that precedes the step catalysed by SLC26A2 [PMID 10993873, 11875267, 12759755, 14722772]; SLC26A3 [PMID 10993873, 11875267, 12759755, 14722772]; SLC26A7 [PMID 10993873, 11875267, 12759755, 14722772]; SLC26A9 [PMID 10993873, 11875267, 12759755, 14722772]; SLC27A2 [PMID 10479480, 10993873, 11875267, 12856180, 14722772, 15522816]; SLC27A3 [PMID 9878842, 10993873, 11875267, 12856180, 14722772, 15522816]; SLC27A4 [PMID 9878842, 10993873, 11875267, 12856180, 14722772, 15522816]; SLC27A5 [PMID 10479480, 10993873, 11875267, 12856180, 14722772, 15522816]; SLC28A2 [PMID 9235899, 9435697, 9647364, 9651366, 10347222, 10362779 and 17 more]; SLC28A3 [PMID 9235899, 9647364, 9651366, 10347222, 10362779, 10545938 and 16 more]; SLC34A2 [PMID 2078500, 8288239, 8302848, 8327470, 8815811, 9235899 and 25 more]; SLC34A3 [PMID 2078500, 8288239, 8302848, 8327470, 8815811, 9235899 and 24 more]; SLC38A1 [PMID 1348489, 1376926, 7534987, 8954799, 9235899, 9651366 and 21 more]; SLC38A2 [PMID 1348489, 7534987, 8954799, 9235899, 9651366, 10347222 and 21 more]; SLC38A3 [PMID 9235899, 9651366, 10347222, 10362779, 10545938, 10823827 and 10 more]; SLC38A4 [PMID 1348489, 1376926, 7534987, 8954799, 10391915, 10747860 and 12 more]; SLC38A5 [PMID 9235899, 9651366, 10347222, 10362779, 10545938, 10823827 and 10 more]; SLC3A1 [PMID 10993873, 11875267, 14722772, 14770310]; SLC3A2 [PMID 1348489, 1376926, 7534987, 8954799, 9235899, 9651366 and 27 more]; SLC4A1 [PMID 10993873, 11302728, 11875267, 12027221, 14722772]; SLC4A10 [PMID 9235899, 9651366, 10347222, 10362779, 10545938, 10978526 and 7 more]; SLC4A2 [PMID 10993873, 11302728, 11875267, 12027221, 14722772]; SLC4A8 [PMID 9235899, 9651366, 10347222, 10362779, 10545938, 10978526 and 7 more]; SLC4A9 [PMID 10993873, 11302728, 11875267, 12027221, 14722772]; SLC5A1 [PMID 1372904, 1415574, 2490366, 7537337, 7789985, 8063771 and 33 more].
SLC4A7 catalyses a step that precedes the step catalysed by SLC5A10 [PMID 1372904, 1415574, 7537337, 7789985, 8282810, 9235899 and 16 more]; SLC5A11 [PMID 1372904, 7537337, 7789985, 8626564, 9235899, 9651366 and 15 more]; SLC5A12 [PMID 1372904, 1415574, 7537337, 7789985, 8282810, 9235899 and 16 more]; SLC5A2 [PMID 1372904, 1415574, 7537337, 7789985, 8282810, 9235899 and 21 more]; SLC5A3 [PMID 1372904, 1415574, 2490366, 7537337, 7789985, 8063771 and 26 more]; SLC5A5 [PMID 1372904, 2490366, 7537337, 7789985, 8063771, 8559252 and 24 more]; SLC5A7 [PMID 9235899, 9651366, 10347222, 10362779, 10545938, 10978526 and 10 more]; SLC5A9 [PMID 1372904, 1415574, 7537337, 7789985, 8282810, 9235899 and 20 more]; SLC6A1 [PMID 2387399, 7874447, 9235899, 9651366, 10347222, 10362779 and 11 more]; SLC6A11 [PMID 2387399, 7874447, 7945388, 9235899, 9651366, 10347222 and 13 more]; SLC6A12 [PMID 7589472, 7945388, 9235899, 9651366, 10347222, 10358010 and 11 more]; SLC6A13 [PMID 2387399, 7874447, 9235899, 9651366, 10347222, 10362779 and 11 more]; SLC6A14 [PMID 1348489, 1376926, 7534987, 8954799, 9235899, 9651366 and 28 more]; SLC6A2 [PMID 2008212, 9235899, 9651366, 10347222, 10362779, 10545938 and 10 more]; SLC6A20 [PMID 9235899, 9651366, 10347222, 10362779, 10545938, 10978526 and 12 more]; SLC6A3 [PMID 9235899, 9651366, 10347222, 10362779, 10545938, 10889531 and 10 more]; SLC6A4 [PMID 7681602, 9235899, 9651366, 10347222, 10362779, 10545938 and 10 more]; SLC6A5 [PMID 8183239, 9235899, 9651366, 9845349, 10347222, 10362779 and 11 more]; SLC6A6 [PMID 1324004, 2206910, 8010975, 9235899, 9651366, 10347222 and 14 more]; SLC6A7 [PMID 7651355, 7945388, 9235899, 9651366, 10347222, 10362779 and 10 more]; SLC6A8 [PMID 7945388, 9235899, 9651366, 10347222, 10362779, 10545938 and 9 more]; SLC7A1 [PMID 1348489, 1376926, 7534987, 8954799, 10391915, 10747860 and 12 more]; SLC7A2 [PMID 1348489, 1376926, 7534987, 8954799, 10391915, 10747860 and 12 more]; SLC7A3 [PMID 1348489, 1376926, 7534987, 8954799, 10391915, 10747860 and 12 more]; SLC7A5 [PMID 10993873, 11875267, 14722772, 14770309, 14770310].
SLC4A7 catalyses a step that precedes the step catalysed by SLC7A6 [PMID 9235899, 9651366, 9878049, 10347222, 10362779, 10545938 and 12 more]; SLC7A7 [PMID 9235899, 9651366, 9878049, 10080182, 10080183, 10347222 and 15 more]; SLC7A9 [PMID 10993873, 11076394, 11076396, 11875267, 12811560, 14579113 and 1 more]; SLC8A2 [PMID 1374913, 2484986, 8021246, 9235899, 9651366, 10347222 and 12 more]; SLC9A1 [PMID 2536298, 2581505, 7631746, 7759094, 8199403, 8595899 and 16 more]; SLC9A2 [PMID 2536298, 2581505, 7631746, 7759094, 8199403, 8595899 and 16 more]; SLC9A3 [PMID 2536298, 2581505, 7631746, 7759094, 8199403, 8595899 and 16 more]; SLC9A4 [PMID 2536298, 2581505, 7631746, 7759094, 8199403, 8595899 and 16 more]; SLC9A7 [PMID 10993873, 11279194, 11875267, 14722772, 15522866]; SLC9A8 [PMID 10993873, 11279194, 11875267, 14722772, 15522866]; SLCO1A2 [PMID 8787677, 9007731, 9334206, 10993873, 11875267, 12507753 and 1 more]; SLCO1B1 [PMID 9007731, 9334206, 10358072, 10993873, 11875267, 12507753 and 1 more]; SLCO1C1 [PMID 9007731, 9334206, 10993873, 11875267, 12507753, 14722772]; SLCO2A1 [PMID 8787677, 9334206, 10993873, 11875267, 12507753, 14722772]; SLCO2B1 [PMID 9007731, 9334206, 10993873, 11875267, 12507753, 14722772]; SLCO3A1 [PMID 8787677, 9007731, 9334206, 10993873, 11875267, 12507753 and 1 more]; SLCO4A1 [PMID 8787677, 9007731, 9334206, 10993873, 11875267, 12507753 and 1 more].
SLC4A7 controls transport of the chemical Sodium [PMID 10993873, 11875267, 14722772]; hydrogencarbonate [PMID 9235899, 9651366, 10347222, 10362779, 10545938, 10978526 and 6 more].